Biosynthesis of aspergillic acid in Aspergillus flavus

Organism: Aspergillus flavus (NCBI taxon 5059)
Biosynthetic class: other ('Alkaloid')
Locus: MH898736.1, positions 1-15136
Annotation: completeness unknown, quality questionable.

Compounds
aspergillic acid: C12H20N2O2, 224.3000 Da; SMILES CCC(C)C1=CN=C(CC(C)C)C(=O)N1O; database ids npatlas:NPA028490

Genes, in cluster order
AZL87942.1 (338 aa, - strand): aspergillic acid biosynthesis Ankyrin domain protein, putative (AsaA)
AZL87943.1 (298 aa, + strand): GA4 family aspergillic acid hydroxylase (AsaB)
AZL87944.1 (1021 aa, - strand): aspergillic acid non-ribosomal peptide sythetase-like (NRPS-like) (AsaC). predicted role: biosynthetic; domain order AMP-binding - PCP - TD
AZL87945.1 (519 aa, + strand): deoxyaspergillic acid cytochrome P450 oxidase (AsaD). predicted role: biosynthetic, additional; domains p450
AZL87946.1 (634 aa, + strand): aspergillic acid biosynthesis C6 transcription factor, putative (AsaR)
AZL87947.1 (442 aa, + strand): aspergillic acid MFS transporter, putative (AsaE). predicted role: transport

References: doi:10.3920/WMJ2018.2397